Kinetic measurements of one enzymatic reaction
Ovis aries: L-iditol 2-dehydrogenase (EC 1.1.1.14), SORD (P07846). Source: Substrate specificity of sheep liver sorbitol dehydrogenase (PMID 9461546).
  forward direction; tissue liver; pH 7.4, 23.5 °C; Km(L-Altritol) 0.034 M, concentration(NAD+) 0.001 M, concentration(L-Altritol) 0.007 to 0.17 M, kcat/Km(L-Altritol) 7400 M^-1 s^-1, kcat 0.25 s^-1
  forward direction; tissue liver; pH 9.9, 23.5 °C; Km(L-Altritol) 0.015 M, concentration(NAD+) 0.001 M, kcat 1.4 s^-1, kcat/Km(L-Altritol) 9.3e+04 M^-1 s^-1

Reaction: NAD+ + L-Altritol <-> NADH + H+ + L-Psicose (SABIO-RK)